Reduced, platelet aggregation
Key event 1403, AOP-Wiki

Level of organisation: Tissue
Upstream events: Reduced, PTGS1 function
Downstream events: Activated, gastric ulcer formation

Part of:
- NSAID induced PTGS1 inactivation to gastric ulcer (AOP 227, as key event)